Pathway: AMP biosynthesis via salvage pathway
Organism: Wigglesworthia glossinidia brevipalpis

Class: Purine metabolism

Sub-pathway: AMP from ADP
Step 1 of 1: Adenylate kinase, gene adk (WIGBR5280), UniProt Q8D227, EC 2.7.4.3
  AMP + ATP = 2 ADP [RHEA:12973]
  Location: Cytoplasm
  Evidence for the pathway: by sequence model
